Reaction: phosphatidylethanolamine (MNXM115) + CoA (MNXM727276) = L-2-Lysophosphatidylethanolamine (MNXM728376) + Acyl-CoA (MNXM729261)
Not balanced or not checked.
Compounds:
- phosphatidylethanolamine (MNXM115; chebi:16038), C7H12NO8P*2, charge 0, SMILES [*]C(=O)OCC(COP(=O)(O)OCCN)OC([*])=O
- CoA (MNXM727276; chebi:57287), C21H32N7O16P3S, charge -4, SMILES CC(C)(COP(=O)([O-])OP(=O)([O-])OC[C@H]1O[C@@H](N2C=NC3=C2N=CN=C3N)[C@H](O)[C@@H]1OP(=O)([O-])[O-])[C@@H](O)C(=O)NCCC(=O)NCCS
- L-2-Lysophosphatidylethanolamine (MNXM728376; seedM:cpd12547), C6H13NO7P*, charge 0, SMILES [*]C(=O)OC[C@@H](O)COP(=O)([O-])OCC[NH3+]
- Acyl-CoA (MNXM729261; seedM:cpd11611), C22H31N7O17P3S*, charge -4, SMILES [*]C(=O)SCCNC(=O)CCNC(=O)[C@H](O)C(C)(C)COP(=O)([O-])OP(=O)([O-])OC[C@H]1O[C@@H](N2C=NC3=C(N)N=CN=C32)[C@H](O)[C@@H]1OP(=O)([O-])[O-]

The same reaction in each source database:
- ModelSEED: CoA + Phosphatidylethanolamine = Acyl-CoA + L-2-Lysophosphatidylethanolamine

Names: Acyl-CoA:1-acyl-sn-glycero-3-phosphoethanolamine O-acyltransferase; R04480; 1-acylglycerophosphocholine O-acyltransferase
EC numbers: 2.3.1.23 (1-acylglycerophosphocholine O-acyltransferase)
Source identifiers: ModelSEED rxn06706
MetaNetX MNXR148760
